An enzyme

Reaction
  (1) 7,8-dihydroneopterin 2',3'-cyclic phosphate + H2O = 7,8-dihydroneopterin 3'-phosphate
  (2) 7,8-dihydroneopterin 2',3'-cyclic phosphate + H2O = 7,8-dihydroneopterin 2'-phosphate

Reactions in KEGG
  7,8-Dihydroneopterin 2',3'-cyclic phosphate + H2O <=> Dihydroneopterin phosphate (R10344)
  7,8-Dihydroneopterin 2',3'-cyclic phosphate + H2O <=> 7,8-Dihydroneopterin 2'-phosphate (R10345)

Substrates
  7,8-dihydroneopterin 2',3'-cyclic phosphate; H2O

Products
  7,8-dihydroneopterin 3'-phosphate; 7,8-dihydroneopterin 2'-phosphate

Pathways
  Folate biosynthesis (map00790)
  Metabolic pathways (map01100)

The enzyme described above: 7,8-dihydroneopterin 2',3'-cyclic phosphate phosphodiesterase
EC 3.1.4.56
Class: Hydrolases > Acting on ester bonds > Phosphoric-diester hydrolases
Systematic name: 7,8-dihydroneopterin 2',3'-cyclic phosphate 2'/3'-phosphodiesterase
Also called: MptB

Comment
  Contains one zinc atom and one iron atom per subunit of the dodecameric enzyme. It hydrolyses 7,8-dihydroneopterin 2',3'-cyclic phosphate, a step in tetrahydromethanopterin biosynthesis. In vitro the enzyme forms 7,8-dihydroneopterin 2'-phosphate and 7,8-dihydroneopterin 3'-phosphate at a ratio of 4:1.

Orthologs
  7,8-dihydroneopterin 2',3'-cyclic phosphate phosphodiesterase (mptB, K17487)

History
  EC 3.1.4.56 created 2013

References
  Mashhadi Z et al. An Fe2+-dependent cyclic phosphodiesterase catalyzes the hydrolysis of 7,8-dihydro-D-neopterin 2',3'-cyclic phosphate in methanopterin biosynthesis. Biochemistry 48:9384-92 (2009) PMID:19746965
